Pathway: (R)-mevalonate biosynthesis
Organism: Saccharolobus islandicus (strain L.S.2.15 / Lassen #1) (Sulfolobus islandicus)

Class: Metabolic intermediate biosynthesis

Sub-pathway: (R)-mevalonate from acetyl-CoA
Step 2 of 3: Hydroxymethylglutaryl-CoA synthase, gene LS215_1695, UniProt C3MQN6, EC 2.3.3.10
  acetoacetyl-CoA + acetyl-CoA + H2O => (3S)-3-hydroxy-3-methylglutaryl-CoA + CoA + H(+) [RHEA:10188]
  Evidence for the pathway: by sequence model
